zinc metalloprotease ZmpA
KEGG ortholog K20273
Symbol: zmpA

Pathways:
* Quorum sensing (map02024)

Functional classification:
* KEGG Orthology (KO) > Brite Hierarchies > Protein families: metabolism > Peptidases and inhibitors
* Peptidases and inhibitors > Metallo peptidases > Family M4: thermolysin family

Cross-references:
* COG: COG3227

References:
* Corbett CR et al. An extracellular zinc metalloprotease gene of Burkholderia cepacia. Microbiology 149:2263-71 (2003) doi:10.1099/mic.0.26243-0
